A KEGG ortholog group

Pathways:
* ABC transporters (map02010)

Diseases:
* Alzheimer disease (H00056)

Functional classification:
* KEGG Orthology (KO) > Brite Hierarchies > Protein families: signaling and cellular processes > Transporters
* Transporters > ABC transporters, eukaryotic type > ABCA (ABC1) subfamily > ABCA1, 2, 3, 4, 7, 12, 13 subgroups

This ortholog is ATP-binding cassette, subfamily A (ABC1), member 7.
KEGG ortholog K05645
Symbol: ABCA7

Genes in model organisms:
* Homo sapiens (human): ABCA7
* Mus musculus (house mouse): Abca7
* Rattus norvegicus (rat): Abca7

Cross-references:
* TC: 3.A.1.211

References:
* Kielar D et al. Adenosine triphosphate binding cassette (ABC) transporters are expressed and regulated during terminal keratinocyte differentiation: a potential role for ABCA7 in epidermal lipid reorganization. J Invest Dermatol 121:465-74 (2003) doi:10.1046/j.1523-1747.2003.12404.x
* Abe-Dohmae S et al. Human ABCA7 supports apolipoprotein-mediated release of cellular cholesterol and phospholipid to generate high density lipoprotein. J Biol Chem 279:604-11 (2004) doi:10.1074/jbc.M309888200
